SAM regulon
Staphylococcus epidermidis ATCC 12228, RegPrecise 3

Biological process: Methionine biosynthesis
Effector: S-adenosylmethionine
Regulator family: RF00162
Regulog: SAM - Staphylococcaceae
Regulator type: RNA regulatory element
Size: 6 genes in 4 operons
Method: comparative genomics reconstruction; positions are relative to the first gene's start codon

Regulated operons:
Operon metX
  Element: CCTTATTTTGAGAAG... at -164 (score 68.6)
  metX (SE0011): Homoserine O-acetyltransferase (EC 2.3.1.31)
Operon metT
  Element: TAACTTATCAAGAGA... at -231 (score 78.8)
  metT (SE1902): Methionine transporter MetT
Operon metK
  Element: TCTCTTATCCTGAGT... at -219 (score 82.5)
  metK (SE1458): S-adenosylmethionine synthetase (EC 2.5.1.6)
Operon metN-metP-metQ
  Element: TCTTATCGAGAGAGG... at -195 (score 89.6)
  metN (SE0600): Methionine ABC transporter ATP-binding protein
  metP (SE0601): Methionine ABC transporter permease protein
  metQ (SE0602): Methionine ABC transporter substrate-binding protein
